ethylisopropylamiloride
Type: synthetic organic

Targets:
1. α2A-adrenoceptor [ADRA2A] (allosteric modulator, positive; pKd 1.8; human; PMID 1325028)
2. ASIC1 [ASIC1] (channel blocker, non-selective; pIC50 5.0; human; ASIC1a; PMID 9062189)
3. TRPP2 [PKD2L1] (channel blocker, non-selective; pIC50 5.0; human)